# ceramide 1-phosphate(2-)
Type: small molecule
Organism: Homo sapiens
Identifier: CHEBI:84404

Targets:
1. ceramide 1-phosphate(2-) (small molecule) up-regulates the activity of PRKCA by chemical activation. PMID 19948174